MAP4K4
Organism: Homo sapiens

Complexes listed under this subunit:
MAP4K4 x2 [PDB; PDB:4zk5, PDB:4u40, PDB:4rvt, PDB:4u3y, PDB:4u42, PDB:4obp, PDB:4u45, PDB:5j95]